two-component sensor, CopS two-component sensor, CopS (copS, PA2810); also called copS

Organism: Pseudomonas aeruginosa PAO1
Location: Cytoplasmic Membrane
General function: signal transduction, phosphorelay signal transduction system, phosphorylation
Specific function: phosphorelay sensor kinase activity, signal transducer activity, protein histidine kinase activity, transferase activity, transferring phosphorus-containing groups

Gene Ontology:
Component: integral component of membrane; membrane
Function: phosphorelay sensor kinase activity; signal transducer activity; protein histidine kinase activity; transferase activity, transferring phosphorus-containing groups
Process: signal transduction; phosphorelay signal transduction system; phosphorylation